benzophenone
Rattus norvegicus, Comparative Toxicogenomics Database, MeSH C047723

Benzophenone results in increased expression of mRNA:
- Aldh1a1, Ccnb1, Cdk1, Mir182, Mir200a, Mir200b, Mir429, Mir96, Nusap1, Stmn1, Txnl4b (PMID 22584684)
- Cyp2b1, Cyp2b2, Cyp2c11, Cyp3a23-3a1 (PMID 14613717)

Benzophenone results in decreased expression of mRNA:
- Anapc11, Mir221, Steap3 (PMID 22584684)

Benzophenone binds to protein:
- Ar (PMID 14565775)

Benzophenone results in increased expression of:
- Cyp2b1 (PMID 22584684)

Interactions in context:
- benzophenone binds to and results in increased activity of NR1I2 protein (PMID 14613717)
